Isoetharine
Danio rerio, Comparative Toxicogenomics Database, MeSH D007528

Effects on cell and tissue processes:
- Isoetharine affects embryo development, in Embryo, Nonmammalian (PMID 34838787)
- [Isoetharine affects embryo development] which results in decreased pigmentation, in Embryo, Nonmammalian, Body Regions (PMID 34838787)
- [Isoetharine affects embryo development] which results in decreased retinal pigment epithelium development, in Embryo, Nonmammalian, Retinal Pigment Epithelium (PMID 34838787)
- Isoetharine affects regulation of heart rate, in Embryo, Nonmammalian (PMID 34838787)
